Ortholog: dihydrofolate reductase (trimethoprim resistance protein)
KEGG ortholog K19645
Symbol: dfrB, dfr2
EC: 1.5.1.3

Reactions catalysed
* Tetrahydrofolate + NAD+ <=> Dihydrofolate + NADH + H+ (R00936)
* Tetrahydrofolate + NADP+ <=> Dihydrofolate + NADPH + H+ (R00939)

Pathways
* One carbon pool by folate (map00670)
* Folate biosynthesis (map00790)
* Metabolic pathways (map01100)

Functional classification
* KEGG Orthology (KO) > Brite Hierarchies > Protein families: signaling and cellular processes > Antimicrobial resistance genes
* Enzymes > 1. Oxidoreductases > 1.5  Acting on the CH-NH group of donors > 1.5.1  With NAD+ or NADP+ as acceptor > 1.5.1.3  dihydrofolate reductase
* Antimicrobial resistance genes > Gene variants > Trimethoprim resistance genes > Dihydrofolate reductases
* Antimicrobial resistance: KEGG signatures [br01600.html] > Signature KOs for antimicrobial resistance

Cross-references
* GO: 0004146

References
* Alonso H and Gready JE. Integron-sequestered dihydrofolate reductase: a recently redeployed enzyme. Trends Microbiol 14:236-42 (2006) doi:10.1016/j.tim.2006.03.003
* Howell EE. Searching sequence space: two different approaches to dihydrofolate reductase catalysis. Chembiochem 6:590-600 (2005) doi:10.1002/cbic.200400237
